Curated chemical-gene interactions, Comparative Toxicogenomics Database
Organism: Rattus norvegicus

Interactions in context:
- the compound inhibits the reaction [Tetrachlorodibenzodioxin binds to AHR protein] (PMID 8395819)

Compound: sodium molybdate(VI) (MeSH C024687)
